Reaction: beta-D-glucose 1-phosphate = D-glucose 6-phosphate
Mass and charge balanced.
Compounds:
- beta-D-glucose 1-phosphate (MNXM1106066; chebi:57684), C6H11O9P, charge -2, SMILES O=P([O-])([O-])O[C@@H]1O[C@H](CO)[C@@H](O)[C@H](O)[C@H]1O
- D-glucose 6-phosphate (MNXM1364111; chebi:61548), C6H11O9P, charge -2, SMILES O=P([O-])([O-])OC[C@H]1OC(O)[C@H](O)[C@@H](O)[C@@H]1O

The same reaction in each source database:
- BiGG: D-Glucose 6-phosphate = Beta D Glucose 1 phosphate C6H11O9P
- KEGG: beta-D-Glucose 1-phosphate <=> D-Glucose 6-phosphate

Names: PGMT 2; beta-D-glucose 1,6-phosphomutase; beta-phosphoglucomutase
EC numbers: 5.4.2.6 (beta-phosphoglucomutase)
Source identifiers: BiGG PGMT_2, KEGG R11310
MetaNetX MNXR189257
